phenylethanol degradation (MetaCyc pathway; reactions matched in BKMS-react)

1. 2-phenylethanol + oxidized c-type cytochrome = phenylacetaldehyde + reduced c-type cytochrome + H+
   enzyme:  (EC 1.1.2)
   note: natural substrates, generic, protein
   ids: MetaCyc RXN-21540
2. phenylacetaldehyde + NAD+ + H2O = phenylacetate + NADH + H+
   enzyme: aminobutyraldehyde dehydrogenase (EC 1.2.1.19) [Homo sapiens ALDH1A1, ALDH9A1, ALDH2; Mus musculus Aldh1a1, Aldh9a1, Aldh2; Escherichia coli K-12 patD, puuC; Arabidopsis thaliana ALDH10A8, ALDH10A9]; aldehyde dehydrogenase (NAD+) (EC 1.2.1.3) [Homo sapiens ALDH1A1, ALDH1B1, ALDH3A2, ALDH3B2, ALDH7A1, ALDH9A1, ALDH2; Mus musculus Aldh1a1, Aldh1a7, Aldh1b1, Aldh3a2, Aldh3b2, Aldh3b3, Aldh7a1, Aldh9a1, Aldh2; Saccharomyces cerevisiae S288C ALD2, ALD3, HFD1; Arabidopsis thaliana ALDH22A1, ALDH2B4, ALDH2B7, ALDH2C4, ALDH3F1, ALDH3H1, ALDH3I1, ALDH7B4; Bacillus subtilis subsp. subtilis str. 168 ywdH, aldX, dhaS, aldY]; phenylacetaldehyde dehydrogenase (EC 1.2.1.39) [Escherichia coli K-12 feaB]; aldehyde dehydrogenase [NAD(P)+] (EC 1.2.1.5) [Homo sapiens ALDH3A1, ALDH3B1; Mus musculus Aldh3a1, Aldh3b1; Saccharomyces cerevisiae S288C ALD4]; betaine-aldehyde dehydrogenase (EC 1.2.1.8) [Homo sapiens ALDH7A1; Mus musculus Aldh7a1; Escherichia coli K-12 betA, betB; Arabidopsis thaliana ALDH10A8, ALDH10A9; Bacillus subtilis subsp. subtilis str. 168 gbsA]; aldehyde ferredoxin oxidoreductase (EC 1.2.7.5)
   note: NADP+ (see R02537); natural substrates
   ids: KEGG R02536; MetaCyc PHENDEHYD-RXN; SABIO-RK 2456; BRENDA BR36781,BS374293
Gene names in square brackets are Swiss-Prot proteins with that EC number.